Curated chemical-gene interactions, Comparative Toxicogenomics Database
Organism: Danio rerio

The compound results in increased expression of mRNA:
- aasdh, abrab, acsl1a, adamts1, adrb3a, afap1, agbl5, akap7, ankfy1, ap2a1, apaf1, areg, arf4a, arhgap30, arhgap36, armc2, arpp21, asf1ba, aspn, atf3, atf4a, atp11b, atp2a2a, atp2b1b, atp2b3a, atp2b3b, atp5mc3a, atp8b1, avp, avpr1ab, azin1a, bag3, bckdhbl, bfb, bmp15, brip1, brk1, brox, brix1, c2cd4a, c3a.6, c6.2, ca15b, ca8, calcoco1a, caly, capn2b, carmil1, cavin1b, cbx7a, ccdc85cb, cckb, ccne2, ccr6a, cd209, cd22, cdk12, ceacam1, celf1, cep97, cetn3, cfb, chic2, chsy1, cipcb, ckba, clcn2a, clcn2c, cldn7a, clk4a, cltcb, clu, cmpk2, cnih2, coch, col16a1, col5a3a, cox4i1l, crbn, crema, crim1, crip1, cry5, ctdspla, cul4a, cxadr, cxcl18b, cybrd1, cyp17a2, daam1b, dbh, ddhd1b, ddx11, ddx56, def6b, desma, desmb, dglucy, dhcr7, dhx30, dicp1.1, dld, dnaaf11, dnah3, dnajb1b, dnajc25, doc2g, dock9b, dyrk1aa, echdc2, ecpas, efr3ba, eif4e2, eif5b, elovl7b, enah, enpp1, ep300b, ephb6, epoa, erap1a, erbb3a, erf, esyt1b, ets2, fabp10b, fam114a1, entrep2, fam234a, fat1a, fblim1, fgf7, fgfr1a, fhdc1, fkbp9, flad1, flnca, fn1b, fosab, fosl2, foxi1, fpr1, fsd1, ftr86, gart, gcnt3, gdi2, gja5a, glg1a, glrba (PMID 29458080)
- gnaia, gnb3b, golga2, gp1bb, gpam, gpc4, gpr107, gpr39, gucy2ca, hemk1, higd1a, hjv, hlcs, hmga1b, hmgcra, hmox1a, hoxd4a, hsp70.2, hsp70l, hspb11, hspb9, iars2, iffo1b, igfbp1a, igfbp2b, il17rel, il20ra, il21, il6st, ints10, ipo8, ippk, ireb2, irf1b, irf9, irg1l, isca1, jade1, jdp2b, junba, kank4, kbtbd2, kcnd2, kcnh1b, kcnh6a, kctd17, kifc3, kirrel1b, klf5b, kri1, krt18a.1, lama2, lancl2, lepa, lims2, lmna, lrmda, lrrc20, lrrc28, lrrc59, lrtm2b, ltbp1, mapk3, mark3a, mau2, mcm5, mdga2a, mettl24, micall2a, mier1a, mitfa, mkrn2os.1, mllt3, mmp14b, mob1a, mpp2a, mrpl39, mrpl58, ms4a17a.1, ms4a17a.10, ms4a17a.12, ms4a17a.14, ms4a17a.17, ms4a17a.3, ms4a17a.5, ms4a17a.7, msx1a, mta2, mtmr6, muc5.2, mustn1b, mvp, myoc, myoz3a, nab2, naxd, ncam1a, nck1b, necab1, nedd9, nemp2, nfatc3a, nkain4, nlk1, nme2b.2, nol12, notch1a, nphp4, nppb, nrbf2b, nrxn3a, nsd2, nudt17, nxnl2, orc1, pabpn1l, paf1, park7, pax1a, pbrm1l, pcdh18a, pck1, pdgfba, pdlim3b, pex14, pfdn2, pfkfb4b, pi15b, pik3r2, pkp4, plac8l1, plag1, plekhj1, plgrkt, plpbp, plxna1b, plxnb1a, pmpcb, pmvk, ponzr4, pop1, ppip5k2, ppp1r35, ppp2r3b, ppp5c, pprc1, ppt2b, pptc7a, prdm1a, prkg1a (PMID 29458080)
- prrt1, psme4b, ptbp2a, ptgdsb.1, ptgdsb.2, pth1a, pthlhb, ptk2ab, ptpn4b, puf60a, rab1bb, rab32a, rabgef1l, rabggta, rac1b, rac3a, rars1, rassf7b, raver2, rbm5, rd3, rdh14a, reck, rereb, rhbdf1a, rhocb, rhogb, riok2, riox2, rln1, carmil2, rnf123, rnf170, rnf41, ros1, rprd2b, rragcb, rrm1, rsrp1, rx1, rxrba, scara5, scn1bb, sec24c, sepsecs, serpine1, serpinh1b, setd7, sftpba, SHISA2, skap1, slc15a1a, slc67a1, slc25a23b, slc25a55b, slc2a12, slc35b1, slc38a8b, slc39a3, slc50a1, slc5a7a, slc6a18, slc9d1, slit1b, smtla, socs3a, socs3b, sorbs1, sorbs3, sowahca, sox9b, spag1b, spc24, srpk1a, ssuh2.2, ssuh2.3, stard4, stat1b, stat3, sult3st1, syngr3b, szrd1, taf15, tank, tbc1d1, tbc1d16, tbxta, tcap, tcf3b, tdgf1, tead1b, tek, tent5c, terf2, tert, tex15, tgm2l, tgm8, timp2b, tlk1b, tln2a, tmed3, tmeff1a, tmeff2b, tmem176l.3b, tmem240b, tmem26a, tmem39a, tmprss3a, tmx1, tnfrsf1a, tnikb, tnnt2c, tns2b, tomm40, tpd52l1, tppp3, trim35-25, trim35-34, triobpb, trmt9b, tspan13b, tspan18a, ttll6, txnipa, ube2h, usp36, usp37, VASP, vipr1a, wbp1, wdfy1, wdr45b, whrna, wipi2, wnt16, wnt5a, wnt6a, wwp2, xirp1, zbtb20, zc3h14, zdhhc14, zfand5a, zmiz1b, zmym2, znf143b, zyg11 (PMID 29458080)

The compound results in decreased expression of mRNA:
- aadat, acp7, acta1a, coq8aa, aftphb, ankrd1b, antxr2a, appl2, aqp4, arrdc3a, arrdc3b, atp2a1l, auh, ca2, calm2a, casp3b, casq1a, cdkn1d, cdkn3, cebpz, cep63, cgnl1, chad, ckmt2b, col11a2, col2a1a, COL9A1, col9a2, col9a3, dhrs13a.2, dhrs7cb, duoxa, egln2, elovl6l, epdl2, epyc, eri2, fanci, fbp2, foxq1b, gatm, gpd1a, grnb, gusb, gxylt2, h1-0, h1-10, hamp, harbi1, hbbe3, hif1an, histh1l1, igfn1.1, igfn1.3, klf11a, krt1-19e, krt15, large2, lgals2b, litaf, lmo1, lonrf1, lyz, mafga, map1lc3cl, matn3a, mgst2, micu3b, mlx, mt, mylpfb, nfkb2, nfkbiaa, nr1d2a, numb, or64b2, otx5, pargl, pcmtd1, per1b, phtf2, pik3ip1, plaat1, plod3, pmp22b, pomk, ppp1r3cb, prkag3b, prkcbb, prodha, pycr1b, qtgal, rbp2b, scn4bb, sgcg, snai2, sncga, stmn1a, stub1, syngr1b, tcima, tecrl2b, tgm2a, tk1, tm4sf4, tmem204, tmem79a, tnni2b.2, tnnt2d, tpm1, trim35-13, trim36, ucmab, ugp2a, uroc1, vsx1, yy1b, zc2hc1a, zfyve28, znf395a, znf706, znf740b (PMID 29458080)

Interactions in context:
- the compound binds to and results in decreased activity of ESR2A protein (PMID 33049310)
- the compound binds to and results in increased activity of ESR2B protein (PMID 33049310)
- the compound binds to and results in increased activity of PPARG protein (PMID 33049310)

Compound: Chlordecone (MeSH D007631)
